ARH1 (SGD:S000002784)
GO-CAM causal activity model. Organism: Saccharomyces cerevisiae S288C.

Annotated activities:
- ARH1 has ferredoxin-NADP+ reductase activity [direct assay: PMID 9727014]
- ARH1 acts in ubiquinone biosynthetic process [mutant phenotype: PMID 20534343]
- ARH1 acts in intracellular iron ion homeostasis [mutant phenotype: PMID 11035018]
Other statements:
- ARH1 (located in mitochondrial inner membrane) [direct assay: PMID 9727014]
- ARH1 (located in mitochondrion) [high throughput direct assay: PMID 24769239]